Pathway figure: Differential RNA-seq, Multi-Network Analysis and Metabolic Regulation Analysis of Kluyveromyces marxianus Reveals a Compartmentalised Response to Xylose
Paper: Differential RNA-seq, Multi-Network Analysis and Metabolic Regulation Analysis of Kluyveromyces marxianus Reveals a Compartmentalised Response to Xylose. Du Toit W. P. Schabort, et al. PLoS One. 2016;11(6):e0156242. PMC4912071, F15

Caption: The suggested route of three-carbon units is indicated in magenta.
